Causal Modeling of Cancer-Stromal Communication Identifies PAPPA as a Novel Stroma-Secreted Factor Activating NFKB Signaling in Hepatocellular Carcinoma
Causal Modeling of Cancer-Stromal Communication Identifies PAPPA as a Novel Stroma-Secreted Factor Activating NFκB Signaling in Hepatocellular Carcinoma. Julia C. Engelmann, et al. PLoS Comput Biol. 2015 May;11(5):e1004293. PMC4447342, F2

HSC-induced changes in HCC gene expression were mapped on the BioGRID interactome of protein-protein and protein-gene interactions and the largest regulated sub-network was identified. Components of several oncogenic signaling pathways are regulated, NFκB pathway members, TGF-beta/SMAD3 and Map-kinases. Moreover, anti-apoptosis (BIRC3) and motility-related (RND1) genes can be found. Colors indicate logarithmic fold changes (base 2) of the genes upon conditioned media incubation. Red denotes repression; green induction of the gene after incubation with HSC conditioned media.

Text mining of the figure suggests these Homo sapiens genes: BCAR3, ASAP2, ERRFI1, WEE1, PTPRH, RND1, BCAR1, SFN, ARHGAP21, PXN, RHPN2, SPRY4, PTPN12, RHOB, ZYX, CSF1, VASP, CARD10, CBL, DNMBP, TNFSF10, TNFRSF10A, UBASH3B, BCL10, TNIP1, TNFRSF10B, PELI1, BIRC3, TNFAIP3, SHB, CASP7, IRAK2, IFNGR1, IL4R, ZC3H12A, UBE2D1, NFKBIA, ZFP36, TNFRSF1A, ELF3, RNF43, IRF9, JAK1, RELB, NFKB1, SPAG9, GATA4, CDKN1A, CDK6, MAP3K8, ID1, KLF5, PLAUR, BCL3, NFKBIZ, SMURF2, MAP2K3, BRCA1, NMI, TRIP10, SKIL, SMAD7, JUN, HIF1A, FOS, SAT1, THBS1, SMAD3, PLAU, TGFB1, SMURF1, ETS1, PDLIM7, BCL6, SERPINE1, CITED2, CEBPD, ETS2, HNF4A, ZNF165, RBBP6, ORM1, KDM6B, PPARGC1A, NR1H4
